Candidate Homo sapiens genes, from OCR of the figure and alias matching: MAVS, ELF4, TBK1, IRF3, IRF7

Caption: The role of ELF4 in type I IFN signaling. Cellular signals induced by the specific activation of TLRs or RLRs are transmitted through the MAVS/STING pathway to NF-κB and TBK1. The subsequent phosphorylation of NF-κB leads to its nuclear translocation and the expressional control of inflammatory and chemokine genes. TBK1 is an essential cytoplasmic kinase, which upon PRR activation phosphorylates the transcription factors IRF3 and IRF7. Activated IRFs move to the nucleus and induce type I IFN production. The PRR-induced interaction of ELF4 with STING results in its phosphorylation by TBK1. Activated ELF4 is then translocated to the nucleus where it increases the binding affinity of IRF3, IRF7 and the NF-κB subunit p65 to type I IFN promoters through binding of IRF3/7 to the EICE elements. IFN, interferon; IRF, interferon regulatory factor; PRR, pattern recognition receptor; RLR, RIG-I-like receptor; STING, stimulator of interferon gene; TBK, TANK-binding kinase; TLR, Toll-like receptors.
Paper: Finding a fairy in the forest: ELF4, a novel and critical element of type I interferon responses. Attila Szabo, et al. Cell Mol Immunol. 2014 May;11(3):218-220. PMC4085491, Figure 1
Pathway figure: ELF4 in type I IFN signaling
